Organism: Homo sapiens

Subunits:
Mortality factor 4-like protein 1 (MORF4L1, UniProt Q9UBU8). Component of the NuA4 histone acetyltransferase (HAT) complex which is involved in transcriptional activation of select genes principally by acetylation of nucleosomal histones H4 and H2A. This modification may both alter nucleosome - DNA interactions and promote interaction of the modified histones with other proteins which positively regulate transcription. This complex may be required for the activation of transcriptional programs associated with oncogene and proto-oncogene mediated growth induction, tumor suppressor mediated growth arrest and replicative senescence, apoptosis, and DNA repair. The NuA4 complex ATPase and helicase activities seem to be, at least in part, contributed by the association of RUVBL1 and RUVBL2 with EP400. NuA4 may also play a direct role in DNA repair when directly recruited to sites of DNA damage. Also component of the mSin3A complex which acts to repress transcription by deacetylation of nucleosomal histones. Required for homologous recombination repair (HRR) and resistance to mitomycin C (MMC). Involved in the localization of PALB2, BRCA2 and RAD51, but not BRCA1, to DNA-damage foci.
MORF4 family-associated protein 1 (MRFAP1, UniProt Q9Y605)
Retinoblastoma-associated protein (RB1, UniProt P06400). Key regulator of entry into cell division that acts as a tumor suppressor. Promotes G0-G1 transition when phosphorylated by CDK3/cyclin-C. Acts as a transcription repressor of E2F1 target genes. The underphosphorylated, active form of RB1 interacts with E2F1 and represses its transcription activity, leading to cell cycle arrest. Directly involved in heterochromatin formation by maintaining overall chromatin structure and, in particular, that of constitutive heterochromatin by stabilizing histone methylation. Recruits and targets histone methyltransferases SUV39H1, KMT5B and KMT5C, leading to epigenetic transcriptional repression. Controls histone H4 'Lys-20' trimethylation. Inhibits the intrinsic kinase activity of TAF1. Mediates transcriptional repression by SMARCA4/BRG1 by recruiting a histone deacetylase (HDAC) complex to the c-FOS promoter. In resting neurons, transcription of the c-FOS promoter is inhibited by BRG1-dependent recruitment of a phospho-RB1-HDAC1 repressor complex. Upon calcium influx, RB1 is dephosphorylated by calcineurin, which leads to release of the repressor complex (By similarity). In case of viral infections, interactions with SV40 large T antigen, HPV E7 protein or adenovirus E1A protein induce the disassembly of RB1-E2F1 complex thereby disrupting RB1's activity.

Enzyme or complex: MRG15-PAM14-RB complex